Reaction: NADP(+) (MNXM5) + D-3-Hydroxydodecanoyl-[acp] (MNXM733306) = 3-oxododecanoyl-acp (MNXM728599) + NADPH (MNXM738702)
Not balanced or not checked.
Compounds:
- NADP(+) (MNXM5; chebi:58349), C21H25N7O17P3, charge -3, SMILES NC(=O)C1=CC=C[N+]([C@@H]2O[C@H](COP(=O)([O-])OP(=O)([O-])OC[C@H]3O[C@@H](N4C=NC5=C4N=CN=C5N)[C@H](OP(=O)([O-])[O-])[C@@H]3O)[C@@H](O)[C@H]2O)=C1
- D-3-Hydroxydodecanoyl-[acp] (MNXM733306; seedM:cpd11480)
- 3-oxododecanoyl-acp (MNXM728599; seedM:cpd11489)
- NADPH (MNXM738702; chebi:57783), C21H26N7O17P3, charge -4, SMILES NC(=O)C1=CN([C@@H]2O[C@H](COP(=O)([O-])OP(=O)([O-])OC[C@H]3O[C@@H](N4C=NC5=C4N=CN=C5N)[C@H](OP(=O)([O-])[O-])[C@@H]3O)[C@@H](O)[C@H]2O)C=CC1

The same reaction in each source database:
- ModelSEED: NADP + D-3-Hydroxydodecanoyl-[acp] = NADPH + 3-oxododecanoyl-acp

Names: (3R)-3-Hydroxydodecanoyl-[acyl-carrier-protein]:NADP+ oxidoreductase; 3-oxo-dodecanoyl-[acyl-carrier protein] reductase; 3-oxoacyl-[acyl-carrier-protein] reductase (n-C12:0); 3oxoacyl-acp reductase (c12:0); R04964; RXN-9532.d; RXN-9532.m; RXN-9532.n; 3-oxoacyl-[acyl-carrier-protein] reductase; fatty-acid synthase system; fatty-acyl-CoA synthase system
EC numbers: 1.1.1.100 (3-oxoacyl-[acyl-carrier-protein] reductase); 2.3.1.85 (fatty-acid synthase system); 2.3.1.86 (fatty-acyl-CoA synthase system)
Source identifiers: ModelSEED rxn05340, ModelSEED rxn31274, ModelSEED rxn38488, ModelSEED rxn38489
MetaNetX MNXR152659
